MNXR204672: reaction in the MetaNetX namespace

Reaction: NADH (MNXM10) + trans-3-cis-11-vacceoyl-[acyl-carrier protein] (MNXM1564100) = cis-octadec-11-enoyl-[acyl-carrier protein] (n-C18:1) (MNXM1564047) + NAD(+) (MNXM8)
Not balanced or not checked.

The same reaction in each source database:
- VMH EAR181x: h + Nicotinamide adenine dinucleotide - reduced + trans-3-cis-11-vacceoyl-[acyl-carrier protein] => Nicotinamide adenine dinucleotide + cis-octadec-11-enoyl-[acyl-carrier protein] (n-C18:1)
